Organism: Homo sapiens

Complexes listed under this subunit:
- [this subunit], TAF7 [PDB; PDB:4rgw]
- [this subunit] x2 [PDB; PDB:7k3o, PDB:7k0u, PDB:6bqd, PDB:7k42, PDB:6p3a, PDB:3uv4]
- TFIID subcomplex, testis-specific: [this subunit], TAF7L, TAF1L [Compleat; PMID 12665565]

Subunit: TAF1